Alanine, aspartate and glutamate metabolism in Corynebacterium striatum
Subsystem of iCstr1115FB23 (BioModels MODEL2304270002), a genome-scale metabolic model of Corynebacterium striatum. It holds 19 reactions and 24 genes.

1. 1-pyrroline-5-carboxylate dehydrogenase (P5CD), EC 1.2.1.88, 1.5.1.12
   1-Pyrroline-5-carboxylate + 2 H2O + NAD+ -> L-Glutamate + H+ + NADH  (default)
   Genes: I6I72_RS08875

2. L-alanine transaminase (ALATA_L), EC 2.6.1.2
   2-Oxoglutarate + L-Alanine <-> L-Glutamate + Pyruvate  (default)
   Genes: I6I72_RS08750 or dapC

3. Aspartate transaminase (ASPTA), EC 2.6.1.1
   2-Oxoglutarate + L-Aspartate <-> L-Glutamate + Oxaloacetate  (default)
   Genes: I6I72_RS08750

4. Glutamine synthetase (GLNS), EC 6.3.1.2
   ATP + L-Glutamate + Ammonium -> ADP + L-Glutamine + H+ + Phosphate  (default)
   Genes: I6I72_RS11270 or glnA

5. Asparagine synthase (glutamine-hydrolysing) (ASNS1), EC 6.3.5.4
   L-Aspartate + ATP + L-Glutamine + H2O -> AMP + L-Asparagine + L-Glutamate + H+ + Diphosphate  (default)
   Genes: asnB

6. L-asparaginase (ASNN), EC 3.5.1.1, 3.5.1.38, 3.5.5.4
   L-Asparagine + H2O -> L-Aspartate + Ammonium  (default)
   Genes: I6I72_RS11735

7. Adenylosuccinate synthase (ADSS), EC 6.3.4.4
   L-Aspartate + GTP + IMP -> N6-(1,2-Dicarboxyethyl)-AMP + GDP + 2 H+ + Phosphate  (default)
   Genes: I6I72_RS09020

8. Adenylsuccinate lyase (ADSL1r), EC 4.3.2.2
   N6-(1,2-Dicarboxyethyl)-AMP <-> AMP + Fumarate  (default)
   Genes: purB

9. Argininosuccinate lyase (ARGSL), EC 4.3.2.1
   N(omega)-(L-Arginino)succinate <-> L-Arginine + Fumarate  (default)
   Genes: argH

10. Argininosuccinate synthase (ARGSS), EC 6.3.4.5
   L-Aspartate + ATP + L-Citrulline -> AMP + N(omega)-(L-Arginino)succinate + H+ + Diphosphate  (default)
   Genes: I6I72_RS13465

11. Aspartate carbamoyltransferase (ASPCT), EC 2.1.3.2
   L-Aspartate + Carbamoyl phosphate -> N-Carbamoyl-L-aspartate + H+ + Phosphate  (default)
   Genes: I6I72_RS00845

12. L-aspartase (ASPT), EC 4.3.1.1
   L-Aspartate -> Fumarate + Ammonium  (default)
   Genes: aspA

13. Glutamate dehydrogenase (NADP) (GLUDy), EC 1.4.1.13, 1.4.1.3, 1.4.1.4
   L-Glutamate + H2O + NADP+ <-> 2-Oxoglutarate + H+ + NADPH + Ammonium  (default)
   Genes: gdhA

14. 4-aminobutyrate transaminase (ABTA), EC 2.6.1.19
   4-Aminobutanoate + 2-Oxoglutarate -> L-Glutamate + Succinic semialdehyde  (default)
   Genes: gabT

15. Succinate-semialdehyde dehydrogenase (NAD) (SSALx), EC 1.2.1.16, 1.2.1.24
   H2O + NAD+ + Succinic semialdehyde -> 2 H+ + NADH + Succinate  (default)
   Genes: I6I72_RS07470 or I6I72_RS02055 or I6I72_RS03570 or I6I72_RS03580

16. Succinate-semialdehyde dehydrogenase (NADP) (SSALy), EC 1.2.1.16, 1.2.1.79
   H2O + NADP+ + Succinic semialdehyde -> 2 H+ + NADPH + Succinate  (default)
   Genes: I6I72_RS07470 or I6I72_RS02055 or I6I72_RS03570 or I6I72_RS03580 or I6I72_RS06445

17. Carbamoyl-phosphate synthase (glutamine-hydrolysing) (CBPS), EC 6.3.5.5
   2 ATP + L-Glutamine + H2O + Bicarbonate -> 2 ADP + Carbamoyl phosphate + L-Glutamate + 2 H+ + Phosphate  (default)
   Genes: carB and carA

18. Glutaminase (GLUN), EC 1.4.1.13, 1.4.7.1, 3.5.1.2, 3.5.1.38, 4.3.3.6, 6.3.4.2, 6.3.5.2, 6.3.5.4, 6.3.5.5
   L-Glutamine + H2O -> L-Glutamate + Ammonium  (default)
   Genes: I6I72_RS10050

19. Glutamine phosphoribosyldiphosphate amidotransferase (GLUPRT), EC 2.4.2.14
   L-Glutamine + H2O + 5-Phospho-alpha-D-ribose 1-diphosphate -> L-Glutamate + Diphosphate + 5-Phospho-beta-D-ribosylamine  (default)
   Genes: purF

Genes: gabT, purB, I6I72_RS09020, I6I72_RS08750, dapC, argH, I6I72_RS13465, I6I72_RS11735, asnB, I6I72_RS00845, aspA, carB, carA, I6I72_RS11270, glnA, gdhA, I6I72_RS10050, purF, I6I72_RS08875, I6I72_RS07470, I6I72_RS02055, I6I72_RS03570, I6I72_RS03580, I6I72_RS06445